RHEA:79267: 2-naphthyl sulfate + phenol = phenyl sulfate + 2-naphthol

Left side:
- 2-naphthyl sulfate [2-naphthyl sulfate(1−)]: CHEBI:167170; formula C10H7O4S, charge -1; SMILES O=S(=O)([O-])Oc1ccc2ccccc2c1
- phenol: CHEBI:15882; formula C6H6O, charge 0; SMILES Oc1ccccc1
Right side:
- phenyl sulfate: CHEBI:85289; formula C6H5O4S, charge -1; SMILES O=S(=O)([O-])Oc1ccccc1
- 2-naphthol: CHEBI:10432; formula C10H8O, charge 0; SMILES Oc1ccc2ccccc2c1
Reaction SMILES (left to right): O=S(=O)([O-])OC1=CC=C2C=CC=CC2=C1.OC1=CC=CC=C1>>O=S(=O)([O-])OC1=CC=CC=C1.OC1=CC2=CC=CC=C2C=C1
Status: approved, chemically balanced.
Gene Ontology function: GO:0047686 arylsulfate sulfotransferase activity
Specific form of: an aryl sulfate + a phenol = an aryl sulfate + a phenol (RHEA:51072)

Enzymes curated in Swiss-Prot (1 proteins, 1 organisms):
- Lelliottia amnigena (Enterobacter amnigenus): astA, Arylsulfate sulfotransferase AssT (Q9XDP2; experimental; PMID:10600454)

Literature: PMID:10600454
